chlorantranilipole
Insecta, Comparative Toxicogenomics Database, MeSH C517733

Effects on cell and tissue processes:
- chlorantranilipole results in increased positive regulation of ryanodine-sensitive calcium-release channel activity (PMID 25688713)
